Ligand: Klk1b1
Organism: Mus musculus
Protein name: Kallikrein 1-related peptidase b1

Receptors in cell-cell communication lists:
Epor (Erythropoietin receptor): listed by OmniPath ligrecextra; PMID 10374881
Ngfr (Tumor necrosis factor receptor superfamily member 16): listed by OmniPath ligrecextra